# The Ceramide-forming Channel (Ceramide) Family (TC 1.D.10)

Transporter Classification Database family. Class 1: Channels/Pores; subclass 1.D: Non-Ribosomally Synthesized Channels.

Ceramide, a sphingosine-based lipid second messenger in higher animals, is involved in differentiation, growth suppression, senescence and apoptosis. It arises by hydrolysis of sphingomyelin or by de novo synthesis. It is known to increase the permeability of biological membranes. Using the planar bilayer technique in the absense of proteins, it was shown that physiological concentrations of both long and short chain ceramides can form large stable channels, large enough for passage of small proteins. This is a unique case of a lipid that forms channels in a membrane. Ceramide self assembles into transmembrane ion channels in response to dynamic treatments of small ions (La3+) and proteins (Bcl-xL mutant) (Shao et al., 2011). Ceramide can be made from glucosylceramide (Liu et al. 2022).

Ceramides play a role in apoptosis in animals by inducing cytochrome c release from mitochondria. Other proteins are also released (Siskind et al., 2002). C2 and C16-ceramide but not dihydroceramide form these channels in the outer mitochondrial membrane.

Ceramide induces structural rearrangements in membrane bilayers that allow transmembrane lipid movement. This effect has been demonstrated in erythrocyte ghosts and large unilamellar vesicles (Contreras et al., 2003). In these studies, ceramide was generated in situ by adding external sphingomyelinase which hydrolyzed gangliosides. Ceramide-induced transmembrane lipid movement may be due to lamellar to non-lamellar lipid-phase transitions. Thus, ceramide on one side of the membrane generated with sphingomyelinase induces the transient formation of non-lamellar structure which causes the loss of bilayer lipid asymmetry. Both ceramides and other lipids then cross the membrane. This process may be related to transmembrane signaling (as in the sphingomyelin pathway), to specific types of bacterial internalization, to membrane fusion and to vesicle budding (Contreras et al., 2003). Bcl-2 family proteins (TC# 1.A.20) have been reported to regulate ceramide channel formation which then may mediate protein release as a prelude to apoptosis (Ganesan and Colombini, 2010).

Early in mitochondria-mediated apoptosis, the mitochondrial outer membrane becomes permeable to proteins that, when released into the cytosol, initiate the execution phase of apoptosis. Proteins in the Bcl-2 family regulate this permeabilization, but the molecular composition of the mitochondrial outer membrane pore is under debate. Ceramides form stable channels (1.D.10) in mitochondrial outer membranes capable of passing the largest proteins known to exit mitochondria during apoptosis (Siskind et al., 2006) Mitochondrion 6, 118-125)). Bcl-2 proteins are not required for ceramide to form protein-permeable channels, but both recombinant human Bcl-x(L) and CED-9, the Caenorhabditis elegans Bcl-2 homologue, disassemble ceramide channels in the mitochondrial outer membranes. Bcl-x(L) and CED-9 disassemble ceramide channels in solvent-free planar phospholipid membranes. Thus, ceramide channel disassembly may result from direct interaction with these anti-apoptotic proteins (Siskind et al., 2008). Thus, ceramide channels may be one mechanism for releasing proteins from mitochondria during the induction phase of apoptosis.

A key, decision-making step in apoptosis is the release of proteins from the mitochondrial intermembrane space. Ceramides self-assemble in the mitochondrial outer membrane to form large stable channels capable of releasing proteins. Ceramide levels measured in mitochondria early in apoptosis are sufficient to form ceramide channels which are in dynamic equilibrium with non-conducting forms of ceramide. This equilibrium can be strongly influenced by other sphingolipids and Bcl-2 family proteins. Proteins are not required for channel formation. The channels are barrel-like structures whose staves are ceramide columns that span the membrane (Colombini, 2010).

Anishkin et al. 2006 analyzed molecular models of ceramide channels and found that the structural units are columns of four to six ceramides H-bonded via amide groups and arranged as staves in either a parallel or antiparallel manner. Two cylindrical assemblies of 14 columns (four or six molecules per column) were embedded in a fully hydrated palmitoyloleoyl-phosphatidylcholine phospholipid bilayer, and the water-filled pore adopted an hourglass-like shape as headgroups of ceramides and phospholipids formed a smooth continuous interface. The structure-stabilizing interactions were both hydrogen bonds between the headgroups (including water-mediated interactions) and packing of the hydrocarbon tails. Ceramide's essential double bond reduced the mobility of the hydrocarbon tails and stabilized their packing (Anishkin et al. 2006).

The transport reactions facilitated by ceramide include:

ceramides (out) ceramides (in) lipids (out) lipids (in) solutes (out) solutes (in) macromolecules (out) macromolecules (in)